Organism: Homo sapiens

Steps:

Step 1. an L-1-phosphatidylserine + ethanolamine → an L-1-phosphatidyl-ethanolamine + L-serine
ethanolamine + an L-1-phosphatidylserine => ser + an L-1-phosphatidyl-ethanolamine
Compartment: cytosol
Catalyst: PSS-2 (PTDSS2) [membrane] (EC 2.7.8.29)
Where:
  an L-1-phosphatidyl-ethanolamine = phosphatidylethanolamine
References, PMID: 19014349

Genes (1): PTDSS2

These steps make up the pathway: phosphatidylethanolamine biosynthesis III
HumanCyc (Pathway Commons 12) PWY-6273